MNXR170711: poly(3-hydroxybutyrate) depolymerase

Reaction: [(3R)-hydroxybutanoate](n) + H2O = [(3R)-hydroxybutanoate](n-5) + (3R)-hydroxybutanoate pentamer
Not balanced or not checked.
Compounds:
- [(3R)-hydroxybutanoate](n) (MNXM1088902; rheaP:14464)
- H2O (WATER; mnx:WATER), H2O, charge 0, SMILES [H]O[H]
- [(3R)-hydroxybutanoate](n-5) (MNXM1088913; rheaP:14522)
- (3R)-hydroxybutanoate pentamer (MNXM746160; chebi:140383), C20H31O11, charge -1, SMILES C[C@H](CC(=O)[O-])OC(=O)C[C@@H](C)OC(=O)C[C@@H](C)OC(=O)C[C@@H](C)OC(=O)C[C@@H](C)O
EC numbers: 3.1.1.75 (poly(3-hydroxybutyrate) depolymerase)

The same reaction in each source database:
- Rhea 56404: [(3R)-hydroxybutanoate](n) + H2O = [(3R)-hydroxybutanoate](n-5) + (3R)-hydroxybutanoate pentamer + H(+)
